Relations of Homo sapiens MIR4723 in Comparative Toxicogenomics Database, through Pathway Commons

MIR4723 is affected by chromium(6+) [PMID 35101437].